# SSRP1+SUPT16H
Organism: Homo sapiens
Identifier: complex of Q08945_Q9Y5B9

Regulation collected from pathway and interaction resources:
1. Binding partners, no direction known: CSNK2A1+CSNK2B [SPIKE; PMID 19639603]

Intercellular roles and location: intracellular